MNXR170054: reaction in the MetaNetX namespace

Reaction: (15R)-hydroperoxy-(5Z,8Z,11Z,13E)-eicosatetraenoate (MNXM146465) = 13-hydroxy-(14R,15S)-epoxy-(5Z,8Z,11Z)-eicosatrienoate (MNXM745216)
Mass and charge balanced.

The same reaction in each source database:
- Rhea 53404: (15R)-hydroperoxy-(5Z,8Z,11Z,13E)-eicosatetraenoate = 13-hydroxy-(14R,15S)-epoxy-(5Z,8Z,11Z)-eicosatrienoate
